Left side:
- 1,2-di-(9Z-octadecenoyl)-sn-glycerol [1,2-dioleoyl-sn-glycerol]: CHEBI:52333; formula C39H72O5, charge 0; SMILES CCCCCCCC/C=C\CCCCCCCC(=O)OC[C@H](CO)OC(=O)CCCCCCC/C=C\CCCCCCCC
- 1,2-di-(9Z-octadecenoyl)-sn-glycero-3-phosphocholine [1,2-dioleoyl-sn-glycero-3-phosphocholine]: CHEBI:74669; formula C44H84NO8P, charge 0; SMILES CCCCCCCC/C=C\CCCCCCCC(=O)OC[C@H](COP(=O)([O-])OCC[N+](C)(C)C)OC(=O)CCCCCCC/C=C\CCCCCCCC
Right side:
- 1,2,3-tri-(9Z-octadecenoyl)-glycerol [triolein]: CHEBI:53753; formula C57H104O6, charge 0; SMILES CCCCCCCC/C=C\CCCCCCCC(=O)OCC(COC(=O)CCCCCCC/C=C\CCCCCCCC)OC(=O)CCCCCCC/C=C\CCCCCCCC
- 1-(9Z-octadecenoyl)-sn-glycero-3-phosphocholine [1-O-oleoyl-sn-glycero-3-phosphocholine]: CHEBI:28610; formula C26H52NO7P, charge 0; SMILES CCCCCCCC/C=C\CCCCCCCC(=O)OC[C@@H](O)COP(=O)([O-])OCC[N+](C)(C)C
Reaction SMILES (left to right): CCCCCCCC/C=C\CCCCCCCC(=O)OC[C@H](CO)OC(=O)CCCCCCC/C=C\CCCCCCCC.CCCCCCCC/C=C\CCCCCCCC(=O)OC[C@H](COP(=O)([O-])OCC[N+](C)(C)C)OC(=O)CCCCCCC/C=C\CCCCCCCC>>CCCCCCCC/C=C\CCCCCCCC(=O)OCC(COC(=O)CCCCCCC/C=C\CCCCCCCC)OC(=O)CCCCCCC/C=C\CCCCCCCC.CCCCCCCC/C=C\CCCCCCCC(=O)OC[C@@H](O)COP(=O)([O-])OCC[N+](C)(C)C
Status: approved, chemically balanced.

Enzymes curated in Swiss-Prot (1 proteins, 1 organisms):
- Saccharomyces cerevisiae (strain ATCC 204508 / S288c) (Baker's yeast): LRO1, Phospholipid:diacylglycerol acyltransferase (P40345; physiological direction left-to-right; experimental; PMID:10829075, PMID:18037386)

Literature: PMID:18037386

These participants make up RHEA:44236: 1,2-di-(9Z-octadecenoyl)-sn-glycerol + 1,2-di-(9Z-octadecenoyl)-sn-glycero-3-phosphocholine = 1,2,3-tri-(9Z-octadecenoyl)-glycerol + 1-(9Z-octadecenoyl)-sn-glycero-3-phosphocholine
